References for The BCL2/Adenovirus E1B-interacting Protein 3 (BNip3) Family (TC 1.A.20)
============================================================

Bocharov, E.V., Y.E. Pustovalova, K.V. Pavlov, P.E. Volynsky, M.V. Goncharuk, Y.S. Ermolyuk, D.V. Karpunin, A.A. Schulga, M.P. Kirpichnikov, R.G. Efremov, I.V. Maslennikov, and A.S. Arseniev. (2007). Unique dimeric structure of BNip3 transmembrane domain suggests membrane permeabilization as a cell death trigger. J. Biol. Chem. 282: 16256-16266.
Chung, L.Y., S.J. Tang, Y.C. Wu, K.C. Yang, H.J. Huang, G.H. Sun, and K.H. Sun. (2020). Platinum-based combination chemotherapy triggers cancer cell death through induction of BNIP3 and ROS, but not autophagy. J Cell Mol Med 24: 1993-2003.
Ghavami, S., M. Eshragi, S.R. Ande, W.J. Chazin, T. Klonisch, A.J. Halayko, K.D. McNeill, M. Hashemi, C. Kerkhoff, and M. Los. (2010). S100A8/A9 induces autophagy and apoptosis via ROS-mediated cross-talk between mitochondria and lysosomes that involves BNIP3. Cell Res 20: 314-331.
Nakamura, Y., N. Kitamura, D. Shinogi, M. Yoshida, O. Goda, R. Murai, H. Kamino, and H. Arakawa. (2012). BNIP3 and NIX mediate Mieap-induced accumulation of lysosomal proteins within mitochondria. PLoS One 7: e30767.